MNXR171825: reaction in the MetaNetX namespace

Reaction: 2 Fe(II)-[cytochrome c] + digitoxin = 2 Fe(III)-[cytochrome c] + dihydrodigitoxin
Not balanced or not checked.

The same reaction in each source database:
- Rhea 62532: digitoxin + 2 Fe(II)-[cytochrome c] + 3 H(+) = dihydrodigitoxin + 2 Fe(III)-[cytochrome c]
